ZNF718 (Homo sapiens): relations recorded in Comparative Toxicogenomics Database
Gene-to-gene relations here were derived automatically, often by joining two papers through a shared chemical. They need not mean that one gene acts on the other.

ZNF718 has its expression controlled by NOG [PMID 27188386].
ZNF718 is affected by Enterolactone [PMID 19167446]; aflatoxin B1 [PMID 30157460]; aristolochic acid A [PMID 33212167]; calcitriol [PMID 21592394]; coumestrol [PMID 19167446]; dorsomorphin [PMID 27188386]; folic acid [PMID 21867686]; methylmercury chloride [PMID 28001369]; niclosamide [PMID 36318118]; propofol [PMID 35238236]; testosterone [PMID 21592394]; trichostatin A [PMID 26272509, 27188386]; valproic acid [PMID 28001369, 29154799].